A compound

[Properties]
* Formula: C18H16O8
* Exact mass: 360.0845
* Mol weight: 360.31

[Classification]
* Lipids > PK  Polyketides > PK12 Flavonoids > PK1211 Flavones and Flavonols
* Phytochemical compounds > Flavonoids > Flavonoids > Flavonols

This compound is Oxyanin A.
KEGG compound C10115
Also called: Oxyayanin A

[Cross-references]
* CAS: 549-17-7
* PubChem: 12301
* LIPIDMAPS: LMPK12112516
* KNApSAcK: C00001079
* NIKKAJI: J11.570C
